Organism: Burkholderia pseudomallei (strain 1710b)

Sub-pathway: heme O from protoheme
Step 1 of 1: Protoheme IX farnesyltransferase, gene ctaB (BURPS1710b_0682), UniProt Q3JWF7, EC 2.5.1.141
  heme b + (2E,6E)-farnesyl diphosphate + H2O = Fe(II)-heme o + diphosphate [RHEA:28070]
  Location: Cell inner membrane; Multi-pass membrane protein
  Function: Converts heme B (protoheme IX) to heme O by substitution of the vinyl group on carbon 2 of heme B porphyrin ring with a hydroxyethyl farnesyl side group.
  Evidence for the pathway: by sequence model

Pathway: heme O biosynthesis (porphyrin-containing compound metabolism) in Burkholderia pseudomallei (strain 1710b).
